# [histone H3]-lysine4 N-trimethyltransferase MLL5
KEGG ortholog K09189
Symbol: MLL5
EC: 2.1.1.354

Reactions catalysed:
- Protein lysine + S-Adenosyl-L-methionine <=> Protein N6-methyl-L-lysine + S-Adenosyl-L-homocysteine (R03875)
- S-Adenosyl-L-methionine + Protein N6-methyl-L-lysine <=> S-Adenosyl-L-homocysteine + Protein N6,N6-dimethyl-L-lysine (R04866)
- S-Adenosyl-L-methionine + Protein N6,N6-dimethyl-L-lysine <=> S-Adenosyl-L-homocysteine + Protein N6,N6,N6-trimethyl-L-lysine (R04867)

Pathways:
- Lysine degradation (map00310)
- Metabolic pathways (map01100)

Diseases:
- Neurodevelopmental disorder with histone modification defect (H02803)

Functional classification:
- KEGG Orthology (KO) > Brite Hierarchies > Protein families: genetic information processing > Chromosome and associated proteins
- Enzymes > 2. Transferases > 2.1  Transferring one-carbon groups > 2.1.1  Methyltransferases > 2.1.1.354  [histone H3]-lysine4 N-trimethyltransferase
- Chromosome and associated proteins > Eukaryotic type > Histone modification proteins > HMTs (histone methyltransferases) > HKMTs (histone lysine methyltransferases)

Genes in model organisms:
- Homo sapiens (human): KMT2E
- Mus musculus (house mouse): Kmt2e
- Rattus norvegicus (rat): Kmt2e
- Danio rerio (zebrafish): kmt2e

Cross-references:
- GO: 0042800

References:
- Deng LW et al. MLL 5 protein forms intranuclear foci, and overexpression inhibits cell cycle progression. Proc Natl Acad Sci U S A 101:757-62 (2004) doi:10.1073/pnas.2036345100
- Ansari KI and Mandal SS. Mixed lineage leukemia: roles in gene expression, hormone signaling and mRNA processing. FEBS J 277:1790-804 (2010) doi:10.1111/j.1742-4658.2010.07606.x
